Organism: Proteus mirabilis (strain HI4320)

Sub-pathway: L-tryptophan from chorismate
Step 2 of 5: Anthranilate phosphoribosyltransferase, gene trpD (PMI1345), UniProt B4EWH5, EC 2.4.2.18
  N-(5-phospho-beta-D-ribosyl)anthranilate + diphosphate = 5-phospho-alpha-D-ribose 1-diphosphate + anthranilate [RHEA:11768]
  Cofactors: Mg(2+)
  Evidence for the pathway: by sequence model
Step 5 of 5: Tryptophan synthase alpha chain, gene trpA (PMI1348), UniProt B4EWH8, EC 4.2.1.20
  (1S,2R)-1-C-(indol-3-yl)glycerol 3-phosphate + L-serine = D-glyceraldehyde 3-phosphate + L-tryptophan + H2O [RHEA:10532]
  Evidence for the pathway: by sequence model
Step 5 of 5: Tryptophan synthase beta chain, gene trpB (PMI1347), UniProt B4EWH7, EC 4.2.1.20
  (1S,2R)-1-C-(indol-3-yl)glycerol 3-phosphate + L-serine = D-glyceraldehyde 3-phosphate + L-tryptophan + H2O [RHEA:10532]
  Cofactors: pyridoxal 5'-phosphate
  Function: The beta subunit is responsible for the synthesis of L-tryptophan from indole and L-serine.
  Evidence for the pathway: by sequence model

Pathway: L-tryptophan biosynthesis (amino-acid biosynthesis) in Proteus mirabilis (strain HI4320).
